Reaction: Met-Ala-OCH3 + formate = N-Formyl-Met-Ala-OCH3 + H2O
Not balanced or not checked.
Compounds:
- Met-Ala-OCH3 (MNXM168310; sabiorkM:28771)
- formate (MNXM39; chebi:15740), CHO2, charge -1, SMILES [H]C(=O)[O-]
- N-Formyl-Met-Ala-OCH3 (MNXM168542; sabiorkM:28772)
- H2O (WATER; mnx:WATER), H2O, charge 0, SMILES [H]O[H]

The same reaction in each source database:
- SABIO-RK: H2O + N-Formyl-Met-Ala-OCH3 = Formate + Met-Ala-OCH3

Names: peptide deformylase
EC numbers: 3.5.1.88 (peptide deformylase)
Source identifiers: SABIO-RK 13374
MetaNetX MNXR131990
